Target: BEST2
Organism: Homo sapiens
Identifier: Q8NFU1
Protein name: Bestrophin-2a

Regulation collected from pathway and interaction resources:
1. AR (Androgen receptor) regulates transcription of BEST2 [HTRIdb; PMID 20610535]

Intercellular roles and location: cell surface, extracellular, ion channel, plasma membrane, transmembrane, transporter